branched-chain alpha-ketoacid dehydrogenase E1 com (branched-chain alpha-ketoacid dehydrogenase E1 complex [mitochondrial matrix])
Signalling relations curated in SPIKE. Organism: Homo sapiens.
Generated from Reactome branched_chain_alpha_ketoacid_dehydrogenase_E1_complex__mitochondrial_matrix_1. Matched to Reactome branched-chain alpha-ketoacid dehydrogenase E1 complex, 3-methyl-1-hydroxybutyl linked [mitochondrial matrix]. Matched to Reactome branched-chain alpha-ketoacid dehydrogenase E1 complex, 2-methyl-1-hydroxybutyl linked [mitochondrial matrix]. Matched to Reactome branched-chain alpha-ketoacid dehydrogenase E1 complex, 2-methyl-1-hydroxypropyl linked [mitochondrial matrix]

Complex with members: BCKDHB, BCKDHA